DNAH10 (Homo sapiens): relations recorded in Comparative Toxicogenomics Database

DNAH10 is affected by Aflatoxin B2 alpha [PMID 30157460]; Arsenic [PMID 25304211]; aflatoxin B1 [PMID 21641981, 30157460]; benzo[a]pyrene [PMID 27901495]; benzo[e]pyrene [PMID 30157460]; bisphenol A [PMID 31601247, 33376534]; butanal [PMID 26079696]; coumarin [PMID 35688186]; folic acid [PMID 21867686]; fonofos [PMID 22847954]; fulvestrant [PMID 31601247]; methapyrilene [PMID 30157460]; parathion [PMID 22847954]; propanal [PMID 26079696]; sodium arsenite [PMID 29301061, 34032870]; terbufos [PMID 22847954]; urethane [PMID 28818685].